Complex: Itgav-Itgb3-Gsn complex
Species: Mus musculus
Database: CORUM
Synonyms: integrin complex
Functions: protein binding
Purification: affinity chromatography technologies
Reference: PMID 11577104

Subunits (3):
- Gsn (gelsolin): Gelsolin
- Itgav (integrin alpha V): Integrin alpha-V
- Itgb3 (integrin beta 3): Integrin beta-3
